Caption: Speculation of metabolic pathway of TMAO (A), and the clinical impact of TMAO on development of cardiovascular disease (B).
Paper: Gut Microbiota-Dependent Trimethylamine-N-oxide and Serum Biomarkers in Patients with T2DM and Advanced CKD. Mohammed A. I. Al-Obaide, et al. J Clin Med. 2017 Sep;6(9):86. PMC5615279, F5
Pathway figure: Speculation of metabolic pathway of TMAO (A), and the clinical impact of TMAO on development of cardiovascular disease (B)
